Pyruvate metabolism in Crypthecodinium cohnii
Subsystem of Berzins2022 - Crypthecodinium cohnii medium scale model (BioModels MODEL2112300001), a genome-scale metabolic model of Crypthecodinium cohnii. It holds 19 reactions.

1. Pyruvate carboxylase (PCm), EC 6.4.1.1
   ATP + Pyruvate + HCO3- => ADP + Oxaloacetate + Orthophosphate  (mitochondrion)
   Note: Included by getKEGGModelForOrganism (using HMMs)

2. Malate dehydrogenase  mitochondrial (MDHm), EC 1.1.1.37, 1.1.1.299
   (S)-Malate + NAD+ <=> H+ + NADH + Oxaloacetate  (mitochondrion)
   Note: Included by getKEGGModelForOrganism (using HMMs)

3. succinate:quinone oxidoreductase[m] (SUCD2_u6m), EC 1.3.5.1, 1.3.5.4
   Quinone [cytoplasm] + Succinate [mitochondrion] <=> Hydroquinone (C15603) [cytoplasm] + Fumarate [mitochondrion]
   Note: Included by getKEGGModelForOrganism (using HMMs)

4. Fumarase  mitochondrial (FUMm), EC 4.2.1.2
   (S)-Malate <=> Fumarate + H2O  (mitochondrion)
   Note: Included by getKEGGModelForOrganism (using HMMs)

5. Malate dehydrogenase (MDH), EC 1.1.1.37, 1.1.1.299
   NAD+ + (S)-Malate <=> NADH + Oxaloacetate + H+  (cytoplasm)
   Note: Included by getKEGGModelForOrganism (using HMMs)

6. Phosphoenolpyruvate carboxykinase (PPCK), EC 4.1.1.49
   ATP + Oxaloacetate <=> ADP + CO2 + Phosphoenolpyruvate  (cytoplasm)
   Note: Included by getKEGGModelForOrganism (using HMMs)

7. Pyruvate kinase (PYK), EC 2.7.1.40
   ATP + Pyruvate <=> ADP + Phosphoenolpyruvate  (cytoplasm)
   Note: Included by getKEGGModelForOrganism (using HMMs)

8. Pyruvate,phosphate dikinase. (PPDK), EC 2.7.9.1
   ATP + Orthophosphate + Pyruvate <=> Diphosphate + AMP + Phosphoenolpyruvate  (cytoplasm)
   Note: Included by getKEGGModelForOrganism (using HMMs)

9. Phosphoenolpyruvate carboxylase (PPC), EC 4.1.1.31
   Orthophosphate + Oxaloacetate <=> H2O + CO2 + Phosphoenolpyruvate  (cytoplasm)
   Note: Included by getKEGGModelForOrganism (using HMMs)

10. Acetaldehyde:NAD+ oxidoreductase (ALDD2y), EC 1.2.1.3, 1.2.1.5
   H2O + NAD+ + Acetaldehyde => NADH + Acetate + H+  (cytoplasm)
   Note: Included by getKEGGModelForOrganism (using HMMs)

11. Acetate:CoA ligase (AMP-forming) Pyruvate metabolism EC:6.2.1.1 (r0097)
   ATP + Acetate <=> Diphosphate + Acetyl adenylate  (cytoplasm)
   Note: Included by getKEGGModelForOrganism (using HMMs)

12. Acetyl adenylate:CoA ligase (AMP-forming) Pyruvate metabolism EC:6.2.1.1 (r0068)
   CoA + Acetyl adenylate <=> AMP + Acetyl-CoA  (cytoplasm)
   Note: Included by getKEGGModelForOrganism (using HMMs)

13. Acetaldehyde dehydrogenase (acetylating) (ACALD), EC 1.2.1.10
   NAD+ + CoA + Acetaldehyde <=> NADH + Acetyl-CoA + H+  (cytoplasm)
   Note: Included by getKEGGModelForOrganism (using HMMs)

14. Acetyl-CoA carboxylase (ACCOAC), EC 6.4.1.2
   ATP + Acetyl-CoA + HCO3- <=> ADP + Orthophosphate + Malonyl-CoA  (cytoplasm)
   Note: Included by getKEGGModelForOrganism (using HMMs)

15. 2-isopropylmalate synthase (IPPS), EC 2.3.3.13
   CoA + alpha-Isopropylmalate <=> H2O + Acetyl-CoA + 3-Methyl-2-oxobutanoic acid  (cytoplasm)
   Note: Included by getKEGGModelForOrganism (using HMMs)

16. LO, EC 1.13.12.4
   Oxygen + (S)-Lactate <=> H2O + CO2 + Acetate  (cytoplasm)
   Note: Included by getKEGGModelForOrganism (using HMMs)

17. (S)-Malate:NADP+ oxidoreductase(oxaloacetate-decarboxylating) (ME2), EC 1.1.1.40
   NADP+ + (S)-Malate <=> NADPH + CO2 + Pyruvate + H+  (cytoplasm)
   Note: Included by getKEGGModelForOrganism (using HMMs)

18. Aldehyde dehydrogenase  acetylaldehyde  NADP   mitochondrial (ALDD2ym), EC 1.2.1.4, 1.2.1.5, 1.2.1.-
   Acetaldehyde + H2O + NADP+ <=> Acetate + H+ + NADPH  (mitochondrion)
   Note: Included by getKEGGModelForOrganism (using HMMs)

19. enzyme N6-(dihydrolipoyl)lysine:NAD+ oxidoreductase (R07618), EC 1.8.1.4
   NAD+ + Enzyme N6-(dihydrolipoyl)lysine <=> NADH + H+ + Enzyme N6-(lipoyl)lysine  (cytoplasm)
   Note: Included by getKEGGModelForOrganism (using HMMs)